Organism: Homo sapiens
Source: HPA subcellular, main location

Members (105):
- ABCG1, ADAMTS14, ADCY2, AP1G1, AP1S1, AP1S2, APLP2, ARFGAP1, ARFIP1, ASB7, ATP6V0A1, B4GALT2, BIRC6, BORCS6, BST2, C1QTNF4, CACNB3, CD1B, CD1C, CD59, CD68, CIDEB, CILK1, CMTM5, COL20A1, COLEC12, CPQ, CST3, CTAG1B, CTSL, CXCL16, DAPK2, DENND5A, DRAM2, ERGIC2, EXOC3L2, FAM78B, FAM89A, FKBP1B, FRMPD2, GABRD, GGA1, GIMAP7, GLT8D2, GOLPH3, GPC6, GSKIP, HEATR5B, HFM1, IL26
- ILVBL, INMT, ITFG1, ITM2B, KCNRG, KIAA1210, LAPTM4A, LINGO4, MARF1, MCOLN1, MVB12B, NKX2-1, PCOLCE, PDGFD, PDXDC1, PIGQ, PLAU, PPT1, PPT2, PTGS1, RAB22A, RAB31, RHOH, RRAGA, RRAGB, RYR1, SCAMP2, SCAMP4, SLC26A11, SLC29A3, SLC6A4, SMYD4, SPATA6, SPCS1, SPINK4, STARD13, STX10, SUSD5, TBC1D14, TIMP1, TMEM25, TMEM87B, TRAPPC3L, TRAPPC9, TSLP, VGF, VPS51, VPS53, VTI1A, VTI1B
- WDFY1, YDJC, YIF1A, YIF1B, ZMYND19

Category: Golgi apparatus;Vesicles